(+)-dehydrodiconiferyl acid gem-diol (cpd32736) in ModelSEED biochemistry

formula C20H19O8, charge -1, mass 387.365; SMILES COc1cc([C@H]2Oc3c(OC)cc(/C=C/C(=O)[O-])cc3[C@@H]2C(O)O)ccc1O; InChIKey CRNUHUFIZWEHLT-KCILRPRFSA-M

MetaCyc CPD-19314

Consumed in:
- (+)-dehydrodiconiferyl acid gem-diol => H2O + (+)-DCA-CL (rxn42872)
- ETR-Quinones + (+)-dehydrodiconiferyl acid gem-diol <=> H+ + ETR-Quinols + (+)-DCA-CC (rxn46629)